SynGO synapse annotation of Vps11
Organism: Mus musculus
Type: Gene Ontology causal activity model
Rationale: From Results section: "syntaxin 1A and nSec-1/Munc18-a were efficiently co-immunoprecipitated with anti-Vps11 antibody but not by normal rabbit IgG negative controls. This interaction is specific to the syntaxin 1A and nSec-1/Munc18-a, because other core components in the neuron specific membrane fusion, such as SNAP-25 and VAMP2, did not interact (Fig. 1A). To further confirm this interaction, we performed GST-pull down assays using rat brain homogenates. The endogenous mammalian Class C Vps protein complex was efficiently retained by GST-syntaxin 1A and GST-nSec-1/Munc18-a (Fig. 1B, lane 2 and lane 5), but not GST, GST-SNAP-25, or GST-VAMP2, respectively." "Synaptosomal fractions were prepared from adult rat cortex [18,19]. The distribution profile of mammalian Class C Vps proteins was almost identical to those of syntaxin 1A, nSec-1/Munc18-a, and synaptophysin, which are found in fractions containing synaptic cytosolic and vesicular proteins" "The Vps11-positive gold particles were observed in close proximity to the pre-synaptic plasma membrane (Fig. 3B, arrows). Using primary hippocampal neuronal cultures, mammalian Class C Vps proteins also co-localized with synapsin 1-positive processes and punctate synapses (Supplemental Fig. 2).". Experimental description: From M&M section: "For immunoprecipitation, rat brain homogenates were lysed in modified RIPA buffer."

Annotated activities:
1. activity of Vps11 [cell-based assay, direct assay, electron microscopy, immunodetection assay, wide-field fluorescence microscopy: PMID 17027648]
   occurs in: presynaptic active zone (part of cerebellum) [PMID 17027648]

Gene products: Vps11